Reaction: 6 reduced [adrenodoxin] (MNXM1091352) + 5beta-cholestane-3alpha,7alpha,12alpha-triol (MNXM730486) + 3 O2 (MNXM735438) = 6 oxidized [adrenodoxin] (MNXM1091353) + (25R)-3alpha,7alpha,12alpha-trihydroxy-5beta-cholestan-26-oate (MNXM730275) + 4 H2O (WATER)
Not balanced or not checked.

The same reaction in each source database:
- Rhea: 5beta-cholestane-3alpha,7alpha,12alpha-triol + 6 reduced [adrenodoxin] + 3 O2 + 5 H(+) = (25R)-3alpha,7alpha,12alpha-trihydroxy-5beta-cholestan-26-oate + 6 oxidized [adrenodoxin] + 4 H2O

Names: cholestanetriol 26-monooxygenase
EC numbers: 1.14.15.15 (cholestanetriol 26-monooxygenase)
Source identifiers: Rhea 34631
MetaNetX MNXR166985
